Nr1i3 (MGI:MGI:1346307)
GO-CAM causal activity model. Organism: Mus musculus.

Annotated activities:
- Nr1i3 has DNA binding [direct assay: PMID 11891224]
- Nr1i3 acts causally upstream of or within regulation of DNA-templated transcription [direct assay: PMID 11891224]
- Nr1i3 acts causally upstream of or within negative regulation of DNA-templated transcription [direct assay: PMID 11891224]
- Nr1i3 has protein binding; input Ncor1 [physical interaction: PMID 11891224]
- Nr1i3 has protein binding; input Ppp2ca [physical interaction: PMID 12885400]
- Nr1i3 has protein binding; input Ppp2r1a [physical interaction: PMID 12885400]
- Nr1i3 has protein binding; input Pou1f1 [physical interaction: PMID 11891224]
- Nr1i3 has protein binding; input Ppp2cb [physical interaction: PMID 12885400]
- Nr1i3 has protein binding; input Ncoa1 [physical interaction: PMID 11891224]
- Nr1i3 has protein binding; input Hsp90aa1 [physical interaction: PMID 12885400]
Other statements:
- Nr1i3 (located in cytosol) [direct assay: PMID 12885400]
- Nr1i3 (located in nucleus) [direct assay: PMID 12885400]